Data on one enzyme class from the literature (BRENDA)
Reaction: 3',5'-cyclic AMP + H2O = 3',5'-cyclic IMP + NH3
Substrates and products in Leptospira interrogans serovar Copenhageni str. Fiocruz L1-130: 3',5'-cyclic AMP + H2O -> 3',5'-cyclic IMP + NH3 [Goble 2013]; the enzyme specifically deaminates cAMP to cyclic-3',5'-inosine monophosphate and has no activity on adenosine, adenine, or 5'-adenosine monophosphate [Goble 2013]
KM in Leptospira interrogans serovar Copenhageni str. Fiocruz L1-130: 0.17 mM for 3',5'-cyclic AMP (pH 7.5, 30°C) [Goble 2013]
kcat in Leptospira interrogans serovar Copenhageni str. Fiocruz L1-130: 46 s-1 for 3',5'-cyclic AMP (pH 7.5, 30°C) [Goble 2013]
kcat/KM in Leptospira interrogans serovar Copenhageni str. Fiocruz L1-130: 270 mM-1 s-1 for 3',5'-cyclic AMP (pH 7.5, 30°C) [Goble 2013]
Function in Leptospira interrogans serovar Copenhageni str. Fiocruz L1-130: physiological function (expression of CadD in Escherichia coli mimics the loss of adenylate cyclase in that it blocks growth on carbon sources that require the cAMP-CRP transcriptional activator complex for expression of the cognate genes. CadD expression represses expression of several cAMP-CRP dependent genes) [Goble 2013]
Cloning in Leptospira interrogans serovar Copenhageni str. Fiocruz L1-130: expression in Escherichia coli [Goble 2013]

Enzyme: EC 3.5.4.46: cAMP deaminase.
Class: Hydrolases > Acting on carbon-nitrogen bonds, other than peptide bonds > In cyclic amidines
Synonyms: ADD, CadD, cyclic adenylate deaminase
Protein in Leptospira interrogans serovar Copenhageni str. Fiocruz L1-130: add (Q72V44) [Goble 2013]
Names used in Leptospira interrogans serovar Copenhageni str. Fiocruz L1-130: ADD [Goble 2013]; CadD [Goble 2013]

References:
[Goble 2013] Goble, A.M.; Feng, Y.; Raushel, F.M.; Cronan, J.E. Discovery of a cAMP deaminase that quenches cyclic AMP-dependent regulation (2013), ACS Chem. Biol., 8, 2622-2629.